# P2RY13
Type: protein
Organism: Homo sapiens
Identifier: Q9BPV8
Protein name: P2Y purinoceptor 13

Targets:
P2RY13 up-regulates the activity of GNA12 by binding. PMID 31160049
P2RY13 up-regulates the activity of GNA13 by binding. PMID 31160049
P2RY13 up-regulates the activity of GNA14 by binding. PMID 31160049
P2RY13 up-regulates the activity of GNA15 by binding. PMID 31160049
P2RY13 up-regulates the activity of GNAO1 by binding. PMID 31160049
P2RY13 up-regulates the activity of GNAQ by binding. PMID 31160049